Functional roles, each with the reactions it catalyses.

Carbonic anhydrase (EC 4.2.1.1)
  H+ + H2CO3 <=> H2O + CO2 (rxn00102)
GTP cyclohydrolase I (EC 3.5.4.16) type 1
  H2O + GTP => Formate + H+ + 7,8-Dihydroneopterin 3'-triphosphate (rxn00299)
  H2O + GTP <=> Formamidopyrimidine nucleoside triphosphate (rxn00302)
  2,5-Diamino-6-(5'-triphosphoryl-3',4'-trihydroxy-2'-oxopentyl)- amino-4-oxopyrimidine => H2O + 7,8-Dihydroneopterin 3'-triphosphate (rxn03174)
  H2O + Formamidopyrimidine nucleoside triphosphate <=> Formate + H+ + 2,5-Diaminopyrimidine nucleoside triphosphate (rxn03419)
  2,5-Diaminopyrimidine nucleoside triphosphate <=> 2,5-Diamino-6-(5'-triphosphoryl-3',4'-trihydroxy-2'-oxopentyl)- amino-4-oxopyrimidine (rxn03421)
GTP cyclohydrolase I (EC 3.5.4.16) type 2
  H2O + GTP => Formate + H+ + 7,8-Dihydroneopterin 3'-triphosphate (rxn00299)
  H2O + GTP <=> Formamidopyrimidine nucleoside triphosphate (rxn00302)
  2,5-Diamino-6-(5'-triphosphoryl-3',4'-trihydroxy-2'-oxopentyl)- amino-4-oxopyrimidine => H2O + 7,8-Dihydroneopterin 3'-triphosphate (rxn03174)
  H2O + Formamidopyrimidine nucleoside triphosphate <=> Formate + H+ + 2,5-Diaminopyrimidine nucleoside triphosphate (rxn03419)
  2,5-Diaminopyrimidine nucleoside triphosphate <=> 2,5-Diamino-6-(5'-triphosphoryl-3',4'-trihydroxy-2'-oxopentyl)- amino-4-oxopyrimidine (rxn03421)
Tryptophan 2-monooxygenase (EC 1.13.12.3)
  O2 + L-Tryptophan => H2O + CO2 + Indole-3-acetamide (rxn00479)
Uracil phosphoribosyltransferase (EC 2.4.2.9)
  PPi + UMP <=> Uracil + PRPP (rxn00711)
Dihydroorotase (EC 3.5.2.3)
  H2O + S-Dihydroorotate <=> H+ + N-Carbamoyl-L-aspartate (rxn01465)
Phosphoribosyl-AMP cyclohydrolase (EC 3.5.4.19)
  H2O + Phosphoribosyl-ATP => PPi + 2 H+ + Phosphoribosyl-AMP (rxn02834)
  H2O + Phosphoribosyl-AMP <=> phosphoribosylformiminoaicar-phosphate (rxn02835)
Phosphoribosyl-ATP pyrophosphatase (EC 3.6.1.31)
  H2O + Phosphoribosyl-ATP => PPi + 2 H+ + Phosphoribosyl-AMP (rxn02834)
  H2O + Phosphoribosyl-AMP <=> phosphoribosylformiminoaicar-phosphate (rxn02835)
Thioredoxin reductase (EC 1.8.1.9)
  NADPH + H+ + trdox <=> NADP + trdrd (rxn05289)
LSU ribosomal protein L21p
  (nothing) <=> Protein biosynthesis (rxn13782)
LSU ribosomal protein L27p
  (nothing) <=> Protein biosynthesis (rxn13782)
LSU ribosomal protein L28p
  (nothing) <=> Protein biosynthesis (rxn13782)
LSU ribosomal protein L31p
  (nothing) <=> Protein biosynthesis (rxn13782)
LSU ribosomal protein L32p
  (nothing) <=> Protein biosynthesis (rxn13782)
LSU ribosomal protein L33p
  (nothing) <=> Protein biosynthesis (rxn13782)
LSU ribosomal protein L36p
  (nothing) <=> Protein biosynthesis (rxn13782)
SSU ribosomal protein S14p (S29e)
  (nothing) <=> Protein biosynthesis (rxn13782)
Zinc ABC transporter, ATP-binding protein ZnuC
  H2O [inside] + ATP [inside] + Zn2+ [outside] => ADP [inside] + Phosphate [inside] + Zn2+ [inside] + H+ [inside] (rxn05150)
Zinc ABC transporter, inner membrane permease protein ZnuB
  H2O [inside] + ATP [inside] + Zn2+ [outside] => ADP [inside] + Phosphate [inside] + Zn2+ [inside] + H+ [inside] (rxn05150)
Zinc ABC transporter, periplasmic-binding protein ZnuA
  H2O [inside] + ATP [inside] + Zn2+ [outside] => ADP [inside] + Phosphate [inside] + Zn2+ [inside] + H+ [inside] (rxn05150)

The SEED subsystem above is COG0523.